Relations of Homo sapiens TIMM22 in Comparative Toxicogenomics Database, through Pathway Commons
This database curates links between chemicals and genes. Its gene-to-gene pairs are inferred by rule, often only because both genes are linked to the same chemical, so the cited papers may not show a direct effect.

TIMM22 has its expression controlled by INS [PMID 28628672].
TIMM22 is affected by 3-isobutyl-1-methyl-7H-xanthine [PMID 28628672]; 4,4'-sulfonyldiphenol [PMID 28628672]; Lactic Acid [PMID 30851411]; arsenite(3-) [PMID 23974009]; atrazine [PMID 22378314]; bisphenol F [PMID 28628672]; butan-1-ol [PMID 29432896]; carbamazepine [PMID 25979313]; cylindrospermopsin [PMID 24921660]; dexamethasone [PMID 28628672]; indometacin [PMID 28628672]; isobutanol [PMID 29432896]; menadione [PMID 20044591]; paclitaxel [PMID 15907983]; sodium arsenite [PMID 29361514, 34032870]; thapsigargin [PMID 22378314]; valproic acid [PMID 23179753].